Pathway figure: Tryp-ing Up Metabolism: Role of Metabolic Adaptations in Kinetoplastid Disease Pathogenesis
Paper: Tryp-ing Up Metabolism: Role of Metabolic Adaptations in Kinetoplastid Disease Pathogenesis. Adwaita R. Parab, et al. Infect Immun. 2021 Apr;89(4):e00644-20. PMC8090971, F1

Caption: Overall metabolic pathway integration and targets for intervention. Only metabolic pathways and inhibitors discussed in this review are shown. Adaptations unique to specific kinetoplastids and differences between mammalian and parasite metabolism are not displayed. Cofactors, additional reactants, conversion of oxaloacetate to pyruvate and pyruvate to oxaloacetate, energy cost, and urea and CO2 production are also not drawn. Targeting of parasite versus host metabolic pathways are not differentiated, because this is often hard to distinguish when nonselective inhibitors are used. Metabolites are boxed.
